A pathway in Danio rerio.

Interactions (the order is not curated; it follows the arrows of the diagram):
1. D-Glucose leads to Sorbitol (promoted by akr1b1 (akr1b1.1))
2. D-Glucose leads to glycolysis (dashed line)
3. Sorbitol leads to D-Fructose (promoted by sord)
4. D-Fructose leads to Fructose 1-phosphate (promoted by khk)
5. Fructose 1-phosphate leads to Dihydroxyacetone phosphate
6. Fructose 1-phosphate leads to Glyceraldehyde (promoted by aldob)
7. Dihydroxyacetone phosphate leads to D-Glyceraldehyde 3-phosphate
8. D-Glyceraldehyde 3-phosphate leads to glycolysis (dashed line)
9. Glyceraldehyde leads to D-Glyceraldehyde 3-phosphate

Genes and proteins (4): khk, aldob, akr1b1.1, sord

Metabolites: Sorbitol (HMDB0000247), D-Glucose (HMDB0000122), D-Fructose (HMDB0000660), Dihydroxyacetone phosphate (HMDB0001473), Glyceraldehyde (HMDB0001051), Fructose 1-phosphate (HMDB0001076), D-Glyceraldehyde 3-phosphate (HMDB0001112)

Pathway name: Polyol pathway
Danio rerio pathway, WikiPathways WP1375
This pathway was inferred from Homo sapiens pathway WP690(r29659)] with a 100% conversion rate.
Classified as: polyol pathway

When glucose is unused, it is metabolized via the polyol pathway. This pathway consists of two main enzymatic steps. First, glucose is reduced to sorbitol by aldose reductase. In this step, NADPH is oxidized to NADP+. The next step is the oxidation of sorbitol to D-fructose by sorbitol dehydrogenase.
Fructose can then be phosphorylated by fructokinase and subsequently be metabolized via dihydroxyacetone phosphate or glyceraldehyde to D-glyceraldehyde 3-phosphate, which can be used as a substrate in the process of glycolysis.
The sorbitol pathway plays a role in diabetic renal complications because aldose reductase metabolizes the excess of glucose to toxic metabolites that induce hyperfiltration and glomerular dysfunction.

References:
- Dunlop M (2000) Aldose reductase and the role of the polyol pathway in diabetic nephropathy. Kidney Int Suppl. PMID 10997684
- Tolan DR (1995) Molecular basis of hereditary fructose intolerance: mutations and polymorphisms in the human aldolase B gene. Hum Mutat. PMID 8535439
- Brownlee M (2001) Biochemistry and molecular cell biology of diabetic complications. Nature. PMID 11742414